MNXR201643: reaction in the MetaNetX namespace

Reaction: H(+) + nicotinamide + N(2)-(ADP-D-ribosyl)-dGTP = dGTP + NAD(+)
Mass and charge balanced.
Compounds:
- H(+) (MNXM1; mnx:PROTON), H, charge 1, SMILES [H+]
- nicotinamide (MNXM216; chebi:17154), C6H6N2O, charge 0, SMILES NC(=O)C1=CC=CN=C1
- N(2)-(ADP-D-ribosyl)-dGTP (MNXM746815; chebi:142720), C25H31N10O26P5, charge -6, SMILES NC1=NC=NC2=C1N=CN2[C@@H]1O[C@H](COP(=O)([O-])OP(=O)([O-])OC[C@H]2OC(NC3=NC4=C(N=CN4[C@H]4C[C@H](O)[C@@H](COP(=O)([O-])OP(=O)([O-])OP(=O)([O-])[O-])O4)C(=O)N3)[C@H](O)[C@@H]2O)[C@@H](O)[C@H]1O
- dGTP (MNXM344; chebi:61429), C10H12N5O13P3, charge -4, SMILES NC1=NC2=C(N=CN2[C@H]2C[C@H](O)[C@@H](COP(=O)([O-])OP(=O)([O-])OP(=O)([O-])[O-])O2)C(=O)N1
- NAD(+) (MNXM8; chebi:57540), C21H26N7O14P2, charge -1, SMILES NC(=O)C1=CC=C[N+]([C@@H]2O[C@H](COP(=O)([O-])OP(=O)([O-])OC[C@H]3O[C@@H](N4C=NC5=C4N=CN=C5N)[C@H](O)[C@@H]3O)[C@@H](O)[C@H]2O)=C1

The same reaction in each source database:
- Rhea 71895: dGTP + NAD(+) = N(2)-(ADP-D-ribosyl)-dGTP + nicotinamide + H(+)
